Published model iAN840m: Histidine metabolism
Organism: an organism that the file does not name
9 reactions and 8 genes.
The model file names no subsystems; reactions are grouped by the subsystem or pathway that their identifiers have in BiGG, VMH, KEGG or MetaCyc, so a group may be only a fragment of its pathway.

reaction | equation | compartment | EC | gene rule | PMID
IG3PS: Imidazole glycerol 3 phosphate synthase | L Glutamine + 5 5 phospho 1 deoxyribulos 1 ylamino methylideneamino 1 5 phosphoribosyl imidazole 4 carboxamide -> 5 Amino 1 5 Phospho D ribosyl imidazole 4 carboxamide + D erythro 1 Imidazol 4 yl glycerol 3 phosphate + L Glutamate + H_H | cytosol | 2.4.2.-, 4.1.3.-, 4.3.2. | hisF and hisH | -
IGPDH: imidazoleglycerol phosphate dehydratase | D erythro 1 Imidazol 4 yl glycerol 3 phosphate -> H2O_H2O + 3 Imidazol 4 yl 2 oxopropyl phosphate | cytosol | 4.2.1.19 | hisB1 | -
HISTD: histidinol_dehydrogenase | H2O_H2O + L Histidinol + 2 NAD+ -> 3 H_H + L Histidine + 2 Nicotinamide adenine dinucleotide reduced | cytosol | 1.1.1.23 | hisD | -
PRPPS: phosphoribosylpyrophosphate_synthetase | ATP_C10H12N5O13P3 + alpha D Ribose 5 phosphate <-> AMP_C10H12N5O7P + H_H + 5 Phospho alpha D ribose 1 diphosphate | cytosol | 2.7.6.1 | prsA | -
ATPPRT: ATP_phosphoribosyltransferase | ATP_C10H12N5O13P3 + 5 Phospho alpha D ribose 1 diphosphate -> Diphosphate_HO7P2 + 1 5 Phosphoribosyl ATP | cytosol | 2.4.2.17 | hisG | -
PRATPP: phosphoribosyl ATP pyrophosphatase | H2O_H2O + 1 5 Phosphoribosyl ATP -> H_H + Diphosphate_HO7P2 + 1 5 Phosphoribosyl AMP | cytosol | 3.6.1.31 | hisI | -
PRAMPC: phosphoribosyl AMP cyclohydrolase | H2O_H2O + 1 5 Phosphoribosyl AMP -> 1 5 Phosphoribosyl 5 5 phosphoribosylamino methylideneaminoimidazole 4 carboxamide | cytosol | 3.5.4.19 | hisI | -
HISTP: histidinol_phosphatase | H2O_H2O + L Histidinol phosphate -> L Histidinol + Phosphate_HO4P | cytosol | 3.1.3.15 | hisB1 | -
HSTPT: histidinol phosphate transaminase | L Glutamate + 3 Imidazol 4 yl 2 oxopropyl phosphate <-> 2 Oxoglutarate + L Histidinol phosphate | cytosol | 2.6.1.9 | hisC | -